sdpA to sdpC operon
Bacillus subtilis 168, SubtiWiki

Genes in order:
1. sdpA (BSU_33750): unknown
2. sdpB (BSU_33760): unknown
3. sdpC (BSU_33770): toxin, kills non-sporulating cells

Repressed by: abrB, rok
Activated by: spo0A
